Organism: Escherichia coli K-12 MG1655
Source: RegulonDB 14.5
Location: 4599695-4602097, reverse strand
Promoter sequences: the transcription start is the capital letter

Genes in order:
1. yjjB (b4363): putative succinate exporter YjjB
2. dnaT (b4362): primosomal protein DnaT
3. dnaC (b4361): DNA replication protein DnaC
4. yjjA (b4360): DUF2501 domain-containing protein YjjA

Transcription units:
- yjjB, dnaT, dnaC, yjjA, from promoter yjjBp, start -80 from yjjB, sequence tttccgttgattaatgccgtcgccgatatgtttaaaggccacatcaataccggactggcaCgctgggcgatcgccagtctg; ends at a mapped terminator. Strong evidence, PMID 2844800, 6218883.
- dnaT, dnaC, from promoter dnaTp, start -98 from dnaT, sequence cggtctttccattcctggattatggttgtaccgcaagcgccctcgcgtataaaattgcctCgcttaagcacacggatgaga; ends at a mapped terminator. Strong evidence, PMID 2844800.
- yjjB, dnaT, dnaC, from promoter yjjBp, start -80 from yjjB, sequence tttccgttgattaatgccgtcgccgatatgtttaaaggccacatcaataccggactggcaCgctgggcgatcgccagtctg; ends at a mapped terminator. Strong evidence, PMID 2844800.
- dnaT, dnaC, yjjA, from promoter dnaTp, start -98 from dnaT, sequence cggtctttccattcctggattatggttgtaccgcaagcgccctcgcgtataaaattgcctCgcttaagcacacggatgaga; ends at a mapped terminator. Strong evidence, PMID 2844800, 6218883.

Operon: yjjB-dnaTC-yjjA
